Organism: Homo sapiens

Regulation collected from pathway and interaction resources:
- AR (Androgen receptor) regulates transcription of [this gene product] [HTRIdb; PMID 20610535]
- E2F4 (Transcription factor E2F4) regulates transcription of [this gene product] [HTRIdb; PMID 17531812]
- FOXP3 (Forkhead box protein P3) regulates transcription of [this gene product] [HTRIdb; PMID 20554955]

Intercellular roles and location: intracellular

Target: EFCAB11
Identifier: Q9BUY7
Protein name: EF-hand calcium-binding domain-containing protein 11